Pathway: (R)-pantothenate biosynthesis
Organism: Acinetobacter baumannii (strain AB0057)

Class: Cofactor biosynthesis

Sub-pathway: (R)-pantoate from 3-methyl-2-oxobutanoate
Step 1 of 2: 3-methyl-2-oxobutanoate hydroxymethyltransferase, gene panB (AB57_0689), UniProt B7I682, EC 2.1.2.11
  (6R)-5,10-methylene-5,6,7,8-tetrahydrofolate + 3-methyl-2-oxobutanoate + H2O = 2-dehydropantoate + (6S)-5,6,7,8-tetrahydrofolate [RHEA:11824]
  Cofactors: Mg(2+)
  Location: Cytoplasm
  Function: Catalyzes the reversible reaction in which hydroxymethyl group from 5,10-methylenetetrahydrofolate is transferred onto alpha-ketoisovalerate to form ketopantoate.
  Evidence for the pathway: by sequence model

Sub-pathway: beta-alanine from L-aspartate
Step 1 of 1: Aspartate 1-decarboxylase, gene panD (AB57_0879), UniProt B7I7B4, EC 4.1.1.11
  L-aspartate + H(+) = beta-alanine + CO2 [RHEA:19497]
  Cofactors: pyruvate
  Location: Cytoplasm
  Evidence for the pathway: by sequence model

Sub-pathway: (R)-pantothenate from (R)-pantoate and beta-alanine
Step 1 of 1: Pantothenate synthetase, gene panC (AB57_0690), UniProt B7I683, EC 6.3.2.1
  (R)-pantoate + beta-alanine + ATP = (R)-pantothenate + AMP + diphosphate + H(+) [RHEA:10912]
  Location: Cytoplasm
  Function: Catalyzes the condensation of pantoate with beta-alanine in an ATP-dependent reaction via a pantoyl-adenylate intermediate.
  Evidence for the pathway: by sequence model
